Organism: Homo sapiens

Components:
1. CHMP2A (Charged multivesicular body protein 2a, UniProt O43633)
2. CHMP1B (Charged multivesicular body protein 1b, UniProt Q7LBR1)
3. CHMP7 (Charged multivesicular body protein 7, UniProt Q8WUX9)
4. CHMP4C (Charged multivesicular body protein 4c, UniProt Q96CF2)
5. CHMP6 (Charged multivesicular body protein 6, UniProt Q96FZ7)
6. CHMP4A (Charged multivesicular body protein 4a, UniProt Q9BY43)
7. CHMP4B (Charged multivesicular body protein 4b, UniProt Q9H444)
8. CHMP1A (Charged multivesicular body protein 1a, UniProt Q9HD42)
9. CHMP5 (Charged multivesicular body protein 5, UniProt Q9NZZ3)
10. CHMP2B (Charged multivesicular body protein 2b, UniProt Q9UQN3)
11. CHMP3 (Charged multivesicular body protein 3, UniProt Q9Y3E7)

Disease: Neurodegenerative disease [EFO:0005772]: A disorder of the central nervous system characterized by gradual and progressive loss of neural tissue and neurological function. Some patients with neurodegenerative diseases exhibit dysfunctions of endosomal trafficking and autophagosome accumulation in the cell that are linked to mutations in ESCRT proteins.
Reactome: R-HSA-917723
PDB structures: 2GD5
hu.MAP: huMAP3_03034.1
Evidence: biological system reconstruction evidence based on inference from background scientific knowledge used in manual assertion (ECO:0005547)
References: PMID 26775243, PMID 25150593, PMID 24034610, PMID 24456136

Complex: ESCRT-III complex
Complex Portal accession: CPX-329
Also called: ESCRT3 complex; ESCRT III complex; Endosomal sorting complex required for transport-III complex

The ESCRT machinery, consisting of ESCRT-0, -I, -II (CPX-2506.), -III (this complex) and -IV (VPS4A/B complex, CPX-338) has been implicated in membrane scission steps, transforming a single, continuous bilayer into two distinct bilayers, either from within the neck of a vesicle budding away from the cytoplasm or from within a membrane tubule, while segregating cargo throughout the process. Membrane fission processes include: a) the sorting of multivesicular bodies (MVB) in the endocytic pathway; cargoes destined for inclusion into the MVB pathway are covalently modified with ubiquitin, recognized by ubiquitin-binding domains in the early ESCRTs (ESCRT-0, -I, and -II) and sequestered into endosomal microdomains that bud into the endosome as intralumenal vesicles aided by ESCRT-III, b) downregulation of cell-surface receptors, c) repair of plasma membrane wounds, d) abscission of the cellular bridge during cytokineses, d) nuclear envelope sealing by annular fusion and e) budding of virions (especially HIV-1) from the plasma membrane. The ESCRT machinery seems to play an indirect role in the proper functioning of cellular polarity and migration, the miRNA machinery and gene expression regulation. ESCRT-0 binds to and clusters ubiquitinated cargo for delivery into MVBs, and recruits clathrin, ubiquitin ligases, and deubiquitinating enzymes.. ESCRT-0 recruits ESCRT-I which engages ESCRT-II to nucleate ESCRT-III polymerization. VPS4A/B complex, also known as ESCRT-IV, disassembles ESCRT-III to recycle its subunits. The ESCRT-III complex facilitates changes in membrane architecture by oligomerizing to form spiral, filament-like tubules, accumulation of which is associated with membrane constriction and fission. Disassembly of ESCRT-III by VPS4A/B may be a required step for fission. CHMP1A, CHMP1B and CHMP5 are sometimes regarded as ESCRT-III accessory proteins rather than full complex members, suggesting that multiple variants with different core components and/or associated auxiliary factors may exist within the same cell and be active in different processes.

Properties: Monomers of ESCRT-III components take on a closed, self-inhibitory conformation. They are soluble owning to their N-terminal basic and C-terminal acidic regions that form tightly packed, helical hairpins. Structural studies suggest all ESCRT-III subunits are likely to adopt the 4-helix bundle configuration, with a fifth helix connected by a highly flexible linker. Subunits CHMP3 and CHMP6 facilitate anchorage of ESCRT-III to the membrane via the interaction of CHMP3 with phosphatidylinositol phosphate, releasing the conformational inhibition and allowing the complex to assemble into higher-order structures.

Gene Ontology: ESCRT III complex (GO:0000815); ubiquitin-dependent protein catabolic process via the multivesicular body sorting pathway (GO:0043162); multivesicular body sorting pathway (GO:0071985); membrane fission (GO:0090148); autophagosome maturation (GO:0097352); vesicle fusion with vacuole (GO:0051469); viral budding from plasma membrane (GO:0046761); multivesicular body membrane (GO:0032585); midbody (GO:0030496); nuclear envelope reassembly (GO:0031468); kinetochore microtubule (GO:0005828); phosphatidylinositol phosphate binding (GO:1901981); autophagosome membrane (GO:0000421); plasma membrane (GO:0005886); kinetochore (GO:0000776); nuclear pore (GO:0005643); midbody abscission (GO:0061952); nucleus organization (GO:0006997); amphisome membrane (GO:1904930); lysosomal membrane (GO:0005765); late endosome to lysosome transport (GO:1902774); autophagy (GO:0006914); mitotic metaphase plate congression (GO:0007080); regulation of mitotic spindle assembly (GO:1901673); viral budding via host ESCRT complex (GO:0039702); plasma membrane repair (GO:0001778); multivesicular body assembly (GO:0036258); multivesicular body-lysosome fusion (GO:0061763)